Regulatory Role of Nrf2 Signaling Pathway in Wound Healing Process
Regulatory Role of Nrf2 Signaling Pathway in Wound Healing Process. Ipek Süntar, et al. Molecules. 2021 May;26(9):2424. PMC8122529, F2

Nrf2 activation mechanism-canonical pathway. Under normal physiological conditions, Nrf2 forms a complex with the Keap1 protein Cul3 and Rbx, causing Nrf2 to be ubiquitinated and degraded by the ubiquitin proteasome system Under stress conditions, the Keap1 Cul3 complex is deactivated. This situation leads to the release and accumulation of Nrf2. Stable Nrf2 is translocated to the nucleus and binds to ARE together with small Maf proteins (sMaf). It ultimately activates antioxidant enzymes and cytoprotective proteins such as HO-1, NQO-1, GST. These enzymes support cellular defense by mediating the removal of ROS and cytotoxic electrophiles.

Possible Homo sapiens genes, matched automatically to the figure's text: KEAP1, RBX1, CUL3, GCLM
Possible Mus musculus genes, matched automatically to the figure's text: Keap1, Rbx1, Cul3, 106821731, Gclm
